iBWG_1329: Murein Biosynthesis
Organism: Escherichia coli BW2952
15 reactions and 10 genes.

1. Murein polymerizing transglycosylase
   2 Undecaprenyl-diphospho-N-acetylmuramoyl-(N-acetylglucosamine)-L-ala-D-glu-meso-2,6-diaminopimeloyl-D-ala-D-ala [cytosol] -> 2 H+ [cytosol] + Two linked disacharide pentapeptide murein units (uncrosslinked, middle of chain) [periplasm] + 2 Undecaprenyl diphosphate [cytosol]
   Genes: (BWG_RS17050 and BWG_RS05110) or (BWG_RS00760 and BWG_RS05110) or (BWG_RS05110 and BWG_RS12580)

2. Murein L,D-carboxypeptidase (murein5p5p) (periplasm), EC 3.4.17.13
   H2O + Two linked disacharide pentapeptide murein units (uncrosslinked, middle of chain) -> D-Alanyl-D-alanine + Two linked disacharide pentapeptide and tripeptide murein units (uncrosslinked, middle of chain)  (periplasm)

3. Murein D,D-carboxypeptidase (murein5p3p) (periplasm), EC 3.4.16.4
   H2O + Two linked disacharide pentapeptide and tripeptide murein units (uncrosslinked, middle of chain) -> D-Alanine + Two linked disacharide tetrapeptide and tripeptide murein units (uncrosslinked, middle of chain)  (periplasm)
   Genes: BWG_RS02815 or BWG_RS15950 or BWG_RS03890 or BWG_RS09970

4. Murein L,D-carboxypeptidase (murein4p3p) (periplasm), EC 3.4.17.13
   H2O + Two linked disacharide tetrapeptide and tripeptide murein units (uncrosslinked, middle of chain) -> D-Alanine + Two linked disacharide tripeptide murein units (uncrosslinked, middle of chain)  (periplasm)

5. Murein crosslinking transpeptidase 1B:(A2pm->A2pm) (periplasm)
   Two linked disacharide pentapeptide murein units (uncrosslinked, middle of chain) -> D-Alanyl-D-alanine + Two disacharide linked murein units, pentapeptide corsslinked tripeptide (A2pm->A2pm) (middle of chain)  (periplasm)
   Genes: BWG_RS00760 or BWG_RS17050

6. Murein L,D-carboxypeptidase (murein5px3p) (periplasm), EC 3.4.17.13
   H2O + Two disacharide linked murein units, pentapeptide corsslinked tripeptide (A2pm->A2pm) (middle of chain) -> D-Alanyl-D-alanine + Two disacharide linked murein units, tripeptide crosslinked tripeptide (A2pm->A2pm) (middle of chain)  (periplasm)

7. Murein crosslinking transpeptidase 1A:(A2pm->D-ala) (periplasm)
   Two linked disacharide pentapeptide murein units (uncrosslinked, middle of chain) -> D-Alanine + Two disacharide linked murein units, pentapeptide crosslinked tetrapeptide (A2pm->D-ala) (middle of chain)  (periplasm)
   Genes: BWG_RS00430 or BWG_RS02830 or BWG_RS00760 or BWG_RS17050

8. Murein L,D-carboxypeptidase (murein5px4p) (periplasm), EC 3.4.17.13
   H2O + Two disacharide linked murein units, pentapeptide crosslinked tetrapeptide (A2pm->D-ala) (middle of chain) -> D-Alanyl-D-alanine + Two disacharide linked murein units, tripeptide crosslinked tetrapeptide (A2pm->D-ala) (middle of chain)  (periplasm)

9. Murein D,D-carboxypeptidase (murein5px4p) (periplasm), EC 3.4.16.4
   H2O + Two disacharide linked murein units, pentapeptide crosslinked tetrapeptide (A2pm->D-ala) (middle of chain) -> D-Alanine + Two disacharide linked murein units, tetrapeptide corsslinked tetrapeptide (A2pm->D-ala) (middle of chain)  (periplasm)
   Genes: BWG_RS02815 or BWG_RS15950 or BWG_RS03890 or BWG_RS09970

10. Murein D,D-carboxypeptidase (murein5p5p) (periplasm), EC 3.4.16.4
   H2O + Two linked disacharide pentapeptide murein units (uncrosslinked, middle of chain) -> D-Alanine + Two linked disacharide pentapeptide and tetrapeptide murein units (uncrosslinked, middle of chain)  (periplasm)
   Genes: BWG_RS02815 or BWG_RS15950 or BWG_RS03890 or BWG_RS09970

11. Murein D,D-carboxypeptidase (murein5p4p) (periplasm), EC 3.4.16.4
   H2O + Two linked disacharide pentapeptide and tetrapeptide murein units (uncrosslinked, middle of chain) -> D-Alanine + Two linked disacharide tetrapeptide murein units (uncrosslinked, middle of chain)  (periplasm)
   Genes: BWG_RS02815 or BWG_RS15950 or BWG_RS03890 or BWG_RS09970

12. Murein L,D-carboxypeptidase (murein4p4p) (periplasm), EC 3.4.17.13
   H2O + Two linked disacharide tetrapeptide murein units (uncrosslinked, middle of chain) -> D-Alanine + Two linked disacharide tetrapeptide and tripeptide murein units (uncrosslinked, middle of chain)  (periplasm)

13. Murein polymerizing transglycosylase 2 (three linked units)
   Two linked disacharide pentapeptide murein units (uncrosslinked, middle of chain) [periplasm] + Undecaprenyl-diphospho-N-acetylmuramoyl-(N-acetylglucosamine)-L-ala-D-glu-meso-2,6-diaminopimeloyl-D-ala-D-ala [cytosol] -> H+ [cytosol] + Three linked disacharide pentapeptide murein units (uncrosslinked, middle of chain) [periplasm] + Undecaprenyl diphosphate [cytosol]
   Genes: (BWG_RS17050 and BWG_RS05110) or (BWG_RS00760 and BWG_RS05110) or (BWG_RS05110 and BWG_RS12580)

14. Murein crosslinking transpeptidase 1A:(A2pm->D-ala) (periplasm)
   Three linked disacharide pentapeptide murein units (uncrosslinked, middle of chain) -> 2 D-Alanine + Three disacharide linked murein units (pentapeptide crosslinked tetrapeptide (A2pm->D-ala) tetrapeptide corsslinked tetrapeptide (A2pm->D-ala)) (middle of chain)  (periplasm)
   Genes: BWG_RS00430 or BWG_RS02830 or BWG_RS17050 or BWG_RS00760

15. Murein D,D-carboxypeptidase (murein5px4px4p) (periplasm), EC 3.4.16.4
   H2O + Three disacharide linked murein units (pentapeptide crosslinked tetrapeptide (A2pm->D-ala) tetrapeptide corsslinked tetrapeptide (A2pm->D-ala)) (middle of chain) -> D-Alanine + Three disacharide linked murein units (tetrapeptide crosslinked tetrapeptide (A2pm->D-ala) & tetrapeptide corsslinked tetrapeptide (A2pm->D-ala)) (middle of chain)  (periplasm)
   Genes: BWG_RS02815 or BWG_RS15950 or BWG_RS03890 or BWG_RS09970

Genes: BWG_RS00760, BWG_RS17050, BWG_RS00430, BWG_RS02830, BWG_RS02815, BWG_RS15950, BWG_RS03890, BWG_RS09970, BWG_RS05110, BWG_RS12580